PSY1 regulates genes that code for enzymes involved in the production of flavonols
Tyrosine-sulfated peptide hormone induces flavonol biosynthesis to control elongation and differentiation in Arabidopsis primary root. Maria Florencia Ercoli, et al. bioRxiv. 2024 Feb 03;NA(NA). PMC10862922, F3

Flavonoid biosynthetic pathway. Circles represent the flavonoid biosynthesis enzymes. The metabolites are labeled with rectangular boxes. Highlighted in larger yellow circles are the genes coding for enzymes activated after PSY1 treatment. Yellow circles with red borders denote the genes coding for enzymes that are also positively regulated by MYB12, according to (45). PAL, phenylalanine ammonia-lyase; C4H, cinnamic acid 4-hydroxylase; 4CL, 4-coumaric acid: CoA ligase; KAT5, 3-ketoacyl-coa thiolase; ACC, acetyl-CoA carboxylase; CHS, chalcone synthase; CHI/CHIL, chalcone isomerase; F3H, flavanone 3-hydroxylase; F3’H, flavonoid 3-hydroxylase; FLS, flavonol synthase; OMT1, o-methyltransferase 1; DFR, dihydroflavonol 4-reductase; ANS, anthocyanidin synthase; ANR, anthocyanidin reductase. F3ARAT, flavonol 3-o-arabinosyltransferase; F3GLCT, flavonoid 3-o-glucosyltransferase; F3RHAT, flavonol 3-o-rhamnosyltransferase; F7GLCT, flavonol 7-o-glucosyltransferase; F7RHAT, flavonol 7-o-rhamnosyltransferase; RHM1, UDP-rhamnose synthase 1; DTX35, detoxifying efflux carrier 35; MYB12, R2R3-MYB. Names of the mutant lines of genes coding for enzymes used in subsequent experiments are in parentheses (Supplemental Table 1)
